chaulmoogra oil
organism not stated, Comparative Toxicogenomics Database, MeSH C100206

Effects on cell and tissue processes:
- chaulmoogra oil results in increased positive regulation of wound healing, in Tissues (PMID 11214479)
